# RELB
Organism: Homo sapiens
Identifier: Q01201
Protein name: Transcription factor RelB

Regulation collected from pathway and interaction resources:
1. NFKB2 (Nuclear factor NF-kappa-B p100 subunit) activates RELB [CancerCellMap, HINT, HPRD, InnateDB, IntAct, KEGG, Macrophage, NetPath, SIGNOR, SPIKE, Wang; PMID 11687592, 12709443, 14743216, 33961781, 35271311, 12505990, 17962807, 12927781, 16108830, 16551621, 17548614, 7925301, 15145317, 15218526, 15371334, 16285893, 16793322, 16970925, 17072322, 17072323, 17254973, 17561400, 9681829, 20126461, 19098713, 17145710]
2. CHUK (Inhibitor of nuclear factor kappa-B kinase subunit alpha) inhibits RELB [PhosphoPoint, PhosphoSite, SPIKE, Sparser, Wang, iPTMnet; PMID 25267645, 26999213, 14743216, 17145710]
3. SIRT1 (NAD-dependent protein deacetylase sirtuin-1) inhibits RELB [InnateDB, SPIKE; PMID 21245135, 15152190, 18193389, 19408108]
4. GSK3B (Glycogen synthase kinase-3 beta) acts on RELB [PhosphoSite, REACH, RLIMS-P, Sparser, iPTMnet; PMID 21217772, 29358699, 32231133]
5. APEX1 (DNA repair nuclease/redox regulator APEX1) activates RELB [SPIKE; PMID 19180539, 19737086]
6. IKBKB (Inhibitor of nuclear factor kappa-B kinase subunit beta) acts on RELB [PhosphoSite, REACH, Sparser, iPTMnet; PMID 25267645, 26999213]
7. PRKDC (DNA-dependent protein kinase catalytic subunit) acts on RELB [PhosphoPoint, SPIKE; PMID 14743216, 17145710]
8. CARM1 (Histone-arginine methyltransferase CARM1) activates RELB [SPIKE; PMID 15616592]
9. CREBBP (Histone lysine acetyltransferase CREBBP) activates RELB [SPIKE; PMID 12789342]
10. KMT2A (Histone-lysine N-methyltransferase 2A) activates RELB [SPIKE; PMID 19219072]
11. KMT2B (Histone-lysine N-methyltransferase 2B) activates RELB [SPIKE; PMID 19219072]
12. KMT2D (Histone-lysine N-methyltransferase 2D) activates RELB [SPIKE; PMID 19219072]
13. Signalling regulators without a cited paper, each inhibits RELB: BTRC, MAP3K14 [Wang]
14. Signalling regulators without a cited paper, each activates RELB: CUL1, FBXL5, FBXO15, FBXO31, FBXO6, FBXW11, SKP1 [Wang]
15. NFKB1 complex induces transcription of RELB [ExTRI, GEREDB, NTNU.Curated; PMID 11753650, 15596805, 17446175, 19020113]
16. NFKB1+NFKB2 complex induces transcription of RELB [ExTRI, GEREDB, NTNU.Curated; PMID 11753650, 15596805, 17446175, 19020113]
17. NFKB1+REL complex induces transcription of RELB [ExTRI, GEREDB, NTNU.Curated; PMID 11753650, 15596805, 17446175, 19020113]
18. NFKB1+RELA complex induces transcription of RELB [ExTRI, GEREDB, NTNU.Curated; PMID 11753650, 15596805, 17446175, 19020113]
19. NFKB1+RELB complex induces transcription of RELB [ExTRI, GEREDB, NTNU.Curated; PMID 11753650, 15596805, 17446175, 19020113]
20. NFKB2 complex induces transcription of RELB [ExTRI, GEREDB, NTNU.Curated; PMID 11753650, 15596805, 17446175, 19020113]
21. NFKB2+REL complex induces transcription of RELB [ExTRI, GEREDB, NTNU.Curated; PMID 11753650, 15596805, 17446175, 19020113]
22. NFKB2+RELA complex induces transcription of RELB [ExTRI, GEREDB, NTNU.Curated; PMID 11753650, 15596805, 17446175, 19020113]
23. NFKB2+RELB complex induces transcription of RELB [ExTRI, GEREDB, NTNU.Curated; PMID 11753650, 15596805, 17446175, 19020113]
24. REL complex induces transcription of RELB [ExTRI, GEREDB, NTNU.Curated; PMID 11753650, 15596805, 17446175, 19020113]
25. RELA complex induces transcription of RELB [ExTRI, GEREDB, NTNU.Curated; PMID 11753650, 15596805, 17446175, 19020113]
26. RELA+RELB complex induces transcription of RELB [ExTRI, GEREDB, NTNU.Curated; PMID 11753650, 15596805, 17446175, 19020113]
27. RELB complex induces transcription of RELB [ExTRI, GEREDB, NTNU.Curated; PMID 11753650, 15596805, 17446175, 19020113]
28. REL+RELA complex induces transcription of RELB [ExTRI, GEREDB, NTNU.Curated; PMID 11753650, 15596805, 17446175, 19020113]
29. REL+RELB complex induces transcription of RELB [ExTRI, GEREDB, NTNU.Curated; PMID 11753650, 15596805, 17446175, 19020113]
30. ESR1 (Estrogen receptor) represses transcription of RELB [GEREDB, HTRI, HTRIdb, DoRothEA confidence D; PMID 17369819, 19433448, 20034404]
31. NFKB1 (Nuclear factor NF-kappa-B p105 subunit) induces transcription of RELB [ARACNe-GTEx, ExTRI, GEREDB, NTNU.Curated, RegNetwork, TRED, DoRothEA confidence D; PMID 15596805, 17446175, 19020113]
32. FOSB+JUN complex induces transcription of RELB [ExTRI, NTNU.Curated, TRRUST; PMID 15596805, 17446175]
33. FOSB+JUNB complex induces transcription of RELB [ExTRI, NTNU.Curated, TRRUST; PMID 15596805, 17446175]
34. FOSB+JUND complex induces transcription of RELB [ExTRI, NTNU.Curated, TRRUST; PMID 15596805, 17446175]
35. FOSL1+JUN complex induces transcription of RELB [ExTRI, NTNU.Curated, TRRUST; PMID 15596805, 17446175]
36. FOSL1+JUNB complex induces transcription of RELB [ExTRI, NTNU.Curated, TRRUST; PMID 15596805, 17446175]
37. FOSL1+JUND complex induces transcription of RELB [ExTRI, NTNU.Curated, TRRUST; PMID 15596805, 17446175]
38. FOSL2 (Fos-related antigen 2) induces transcription of RELB [NTNU.Curated; PMID 15596805, 17446175]
39. FOSL2+JUN complex induces transcription of RELB [ExTRI, NTNU.Curated, TRRUST; PMID 15596805, 17446175]
40. FOSL2+JUNB complex induces transcription of RELB [ExTRI, NTNU.Curated, TRRUST; PMID 15596805, 17446175]
41. FOSL2+JUND complex induces transcription of RELB [ExTRI, NTNU.Curated, TRRUST; PMID 15596805, 17446175]
42. FOS+JUN complex induces transcription of RELB [ExTRI, NTNU.Curated, TRRUST; PMID 15596805, 17446175]
43. FOS+JUNB complex induces transcription of RELB [ExTRI, NTNU.Curated, TRRUST; PMID 15596805, 17446175]
44. FOS+JUND complex induces transcription of RELB [ExTRI, NTNU.Curated, TRRUST; PMID 15596805, 17446175]
45. JUN (Transcription factor Jun) induces transcription of RELB [ExTRI, NTNU.Curated, RegNetwork, TRED, TRRUST, DoRothEA confidence A; PMID 15596805, 17446175]
46. JUN complex induces transcription of RELB [ExTRI, NTNU.Curated, TRRUST; PMID 15596805, 17446175]
47. JUNB complex induces transcription of RELB [ExTRI, NTNU.Curated, TRRUST; PMID 15596805, 17446175]
48. JUNB+JUND complex induces transcription of RELB [ExTRI, NTNU.Curated, TRRUST; PMID 15596805, 17446175]
49. JUND complex induces transcription of RELB [ExTRI, NTNU.Curated, TRRUST; PMID 15596805, 17446175]
50. JUN+JUNB complex induces transcription of RELB [ExTRI, NTNU.Curated, TRRUST; PMID 15596805, 17446175]
51. JUN+JUND complex induces transcription of RELB [ExTRI, NTNU.Curated, TRRUST; PMID 15596805, 17446175]
52. ARNT (Aryl hydrocarbon receptor nuclear translocator) induces transcription of RELB [TRRUST, DoRothEA confidence D; PMID 17900530]
53. FOS (Protein c-Fos) induces transcription of RELB [NTNU.Curated, PAZAR, DoRothEA confidence D; PMID 15596805]
54. NOTCH1 (Neurogenic locus notch homolog protein 1) induces transcription of RELB [TFactS; PMID 11591772]
55. RBPJ (Recombining binding protein suppressor of hairless) induces transcription of RELB [TFactS; PMID 11591772]
56. REL (Proto-oncogene c-Rel) induces transcription of RELB [ExTRI, NTNU.Curated; PMID 17446175]
57. RELB (Transcription factor RelB) induces transcription of RELB [ExTRI, HOCOMOCO, JASPAR, ReMap, RegNetwork, TRED, DoRothEA confidence B; PMID 16551621]
58. Phosphorylation at Ser472 by IKBKB [PhosphoSite, REACH, Sparser; PMID 25267645, 26999213]; CHUK [PhosphoSite, Sparser; PMID 26999213]
59. Phosphorylation at Ser573 by GSK3B [PhosphoSite, REACH, RLIMS-P, Sparser; PMID 21217772, 29358699, 32231133]
60. Binding partners, no direction known: ACTL6A [NetPath, SPIKE, Wang; PMID 14743216, 17145710]; BCL7A [CancerCellMap, HPRD, NetPath, SPIKE, Wang; PMID 14743216]; DAXX [BioGRID, InnateDB; PMID 16982744]; DPF2 [CancerCellMap, HINT, HPRD, NetPath, SPIKE, Wang; PMID 14743216, 20460684, 17145710]; HDAC6 [CancerCellMap, HPRD, NetPath, SPIKE, Wang; PMID 14743216, 17145710]; KPNA2 [CancerCellMap, HPRD, NetPath, SPIKE, Wang; PMID 14743216, 17145710]; KPNA6 [CancerCellMap, HPRD, NetPath, SPIKE, Wang; PMID 14743216, 17145710]; MALT1 [BioGRID, HINT; PMID 21873235, 31961340]; NFKB1 [CancerCellMap, HINT, HPRD, InnateDB, IntAct, Lit-BM-17, Macrophage, NetPath, SPIKE, Wang; PMID 14743216, 33961781, 35271311, 17962807, 18321863, 7925301, 9315679, 21988832, 22808155, 25609649, 12505990, 15145317, 15214841, 15371334, 17072323, 17561400, 7410453354, 9135156, 12709443, 17145710]; NFKBIA [HINT, IntAct, SPIKE; PMID 12820969, 14743216, 19020113, 33961781, 17145710]; NFKBIE [HINT, IntAct, SPIKE; PMID 14743216, 33961781, 17145710]; REL [HINT, InnateDB; PMID 12657634, 33961781]; RELA [CancerCellMap, HINT, HPRD, InnateDB, IntAct, KEGG, Lit-BM-17, Macrophage, NetPath, SPIKE, Wang; PMID 14743216, 12657634, 15722553, 16951372, 19122653, 22808155, 33961781, 35271311, 25241761, 21884980, 10754326, 17561400, 17145710]; RELB [HINT, HPRD, NetPath; PMID 14743216, 17962807, 12709443]; SMARCA4 [HPRD, NetPath, SPIKE, Wang; PMID 14743216, 17145710]; SMARCB1 [CancerCellMap, HPRD, NetPath, SPIKE, Wang; PMID 14743216, 17145710]; SMARCC1 [CancerCellMap, HINT, HPRD, NetPath, SPIKE, Wang; PMID 14743216, 33961781, 17145710]; SMARCC2 [HPRD, NetPath, SPIKE, Wang; PMID 14743216, 17145710]; SMARCD1 [HINT, SPIKE; PMID 14743216, 33961781, 17145710]; SMARCD2 [HINT, SPIKE; PMID 14743216, 33961781, 17145710]; SMARCE1 [CancerCellMap, HPRD, NetPath, SPIKE, Wang; PMID 14743216]; USP11 [CancerCellMap, HPRD, SPIKE; PMID 14743216, 17145710]

Intercellular roles and location: intracellular
SIGNOR pathways: NF-KB Non Canonical
NetPath pathways: Receptor activator of nuclear factor kappa-B ligand (RANKL); TNF-related weak inducer of apoptosis (TWEAK); Thymic stromal lymphopoietin (TSLP); Tumor necrosis factor (TNF) alpha